# GRK-2

Organism: Mus musculus
Source: Phospho.ELM

Substrates and sites (1):
- Pde6g (phosphodiesterase 6G, cGMP-specific, rod, gamma): T62 DDIPGMEGLGTDITVICPWEA; PMID 12624098
